# Pefurazoate
KEGG compound C18480

[Properties]
  Formula: C18H23N3O4
  Exact mass: 345.1689
  Mol weight: 345.3929

[Classification]
  Pesticides > Pesticides > Fungicides > Amide fungicides

[Cross-references]
  CAS: 101903-30-4
  PubChem: 124489154
  ChEBI: 81775
